Metabolic pathway of P2Y12-receptor inhibitors
The Pharmacogenetic Control of Antiplatelet Response: Candidate Genes and CYP2C19. Yao Yang, et al. Expert Opin Drug Metab Toxicol. ;11(10):1599-1617. PMC4829114, F1

Metabolic pathway of P2Y12-receptor inhibitors. CYP: cytochrome P450; GP: glycoprotein; hCE: human carboxylesterase; MDR1: multidrug resistance protein 1. Reprinted by permission from Macmillan Publishers Ltd: [] © 2014.

Automatic matches of the figure's words to Homo sapiens gene names (unchecked): IL1A, ITGB3, ITGA2B
